Organism: Arabidopsis thaliana

Receptors in cell-cell communication lists:
1. AT3G24240: listed by PlantPhoneDB; from literature
2. AT4G26540: listed by PlantPhoneDB; from literature
3. AT5G48940: listed by PlantPhoneDB; from literature

Ligand: AT3G60650